Regulon: CO regulon
Species: Arabidopsis thaliana
Database: AGRIS AtRegNet
Regulator gene: AT5G15840, B-box type zinc finger protein with CCT domain-containing protein

Activated targets (2):
- FT (AT1G65480), PEBP (phosphatidylethanolamine-binding protein) family protein: direct, Samach et al. 2000, PMID 10834834
- AGL20 (AT2G45660), AGAMOUS-like 20: direct, Samach et al. 2000, PMID 10834834
